Protein: Pdx1 (pancreatic and duodenal homeobox 1)
Species: Mus musculus
Database: PhosphoSitePlus regulatory sites
Protein type: DNA-binding; Transcription factor
UniProt: P52946

Modified sites with a known effect (6):
- S61 phosphorylation: LGSLEQGsPPDISPY | function: protein degradation | PMID 16407209
- S66 phosphorylation: QGSPPDIsPYEVPPL | function: protein degradation | PMID 16407209
- T152 phosphorylation: EENKRTRtAYTRAQL | domain Homeodomain | function: intracellular localization | PMID 17052199
- T231 phosphorylation: PEQDCAVtSGEELLA | process: transcription, inhibited | PMID 20339896
- S232 phosphorylation: EQDCAVTsGEELLAV | process: transcription, inhibited | PMID 20339896
- S269 phosphorylation: LPSGLSVsPQPSSIA | function: protein stabilization; intracellular localization | PMID 20637728; 23331010
